Category: Classical Lissencephalies and Subcortical Band Heterotopias
Organism: Homo sapiens
Source: DisGeNet, disease

Members (2):
- DCX, MNT